LIF1 (SGD:S000003058)
GO-CAM causal activity model. Organism: Saccharomyces cerevisiae S288C.

Annotated activities:
- LIF1 has chromatin binding [direct assay: PMID 10679327]
- LIF1 acts in double-strand break repair via nonhomologous end joining [direct assay: PMID 15342630]
Other statements:
- LIF1 (located in chromatin) [direct assay: PMID 10679327]
- LIF1 (located in nucleus) [direct assay: PMID 11740566]
- LIF1 (part of DNA ligase IV complex) [physical interaction: PMID 17567543]